NAD(+) biosynthesis in Salmonella typhi

Class: Cofactor biosynthesis

Sub-pathway: iminoaspartate from L-aspartate (oxidase route)
Step 1 of 1: L-aspartate oxidase, gene nadB (STY2834), UniProt Q8Z4K0, EC 1.4.3.16
  L-aspartate + O2 => iminosuccinate + H2O2 [RHEA:25876]
  Cofactors: FAD
  Location: Cytoplasm
  Evidence for the pathway: by similarity

Sub-pathway: nicotinate D-ribonucleotide from nicotinate
Step 1 of 1: Nicotinate phosphoribosyltransferase, gene pncB (STY1010), UniProt Q8Z7Y9, EC 6.3.4.21
  5-phospho-alpha-D-ribose 1-diphosphate + nicotinate + ATP + H2O = nicotinate beta-D-ribonucleotide + ADP + phosphate + diphosphate [RHEA:36163]
  Function: Catalyzes the synthesis of beta-nicotinate D-ribonucleotide from nicotinate and 5-phospho-D-ribose 1-phosphate at the expense of ATP.
  Evidence for the pathway: by sequence model

Sub-pathway: deamido-NAD(+) from nicotinate D-ribonucleotide
Step 1 of 1: Nicotinate-nucleotide adenylyltransferase, gene nadD (STY0696), UniProt Q8Z8H7, EC 2.7.7.18
  nicotinate beta-D-ribonucleotide + ATP + H(+) = deamido-NAD(+) + diphosphate [RHEA:22860]
  Function: Catalyzes the reversible adenylation of nicotinate mononucleotide (NaMN) to nicotinic acid adenine dinucleotide (NaAD).
  Evidence for the pathway: by sequence model

Sub-pathway: NAD(+) from deamido-NAD(+) (ammonia route)
Step 1 of 1: NH(3)-dependent NAD(+) synthetase, gene nadE (STY1803), UniProt Q8Z6G6, EC 6.3.1.5
  deamido-NAD(+) + NH4(+) + ATP = AMP + diphosphate + NAD(+) + H(+) [RHEA:21188]
  Evidence for the pathway: by sequence model

Sub-pathway: quinolinate from iminoaspartate
Step 1 of 1: Quinolinate synthase, gene nadA (STY0797), UniProt Q8Z8B8, EC 2.5.1.72
  iminosuccinate + dihydroxyacetone phosphate => quinolinate + phosphate + 2 H2O + H(+) [RHEA:25888]
  Cofactors: [4Fe-4S] cluster
  Location: Cytoplasm
  Function: Catalyzes the condensation of iminoaspartate with dihydroxyacetone phosphate to form quinolinate.
  Evidence for the pathway: by sequence model
